Organism: Homo sapiens
Source: DisGeNet, disease

Members (9):
1. GNAS, KLHL3, NR3C2, SCNN1A, SCNN1B, SCNN1G, STX16, WNK1, WNK4

Category: Pseudohypoaldosteronism, Type I, Autosomal Recessive